RHEA:54368: acetaldehyde + pyruvate + H(+) = acetoin + CO2

Participants:
- acetaldehyde: CHEBI:15343; formula C2H4O, charge 0; SMILES CC=O
- pyruvate: CHEBI:15361; formula C3H3O3, charge -1; SMILES CC(=O)C(=O)[O-]
- H(+) [hydron]: CHEBI:15378; formula H, charge 1; SMILES [H+]
- acetoin: CHEBI:15688; formula C4H8O2, charge 0; SMILES CC(=O)C(C)O
- CO2 [carbon dioxide]: CHEBI:16526; formula CO2, charge 0; SMILES O=C=O
Reaction SMILES (left to right): [H]C(C)=O.CC(=O)C(=O)[O-].[H+]>>CC(=O)C(C)O.O=C=O
Status: approved, chemically balanced.
Cross-references: EcoCyc RXN0-2022; MetaCyc RXN0-2022

Enzymes curated in Swiss-Prot (3 proteins, 1 organisms):
- Saccharomyces cerevisiae (strain ATCC 204508 / S288c) (Baker's yeast): PDC1, Pyruvate decarboxylase isozyme 1 (P06169; experimental; PMID:11141278, PMID:6383467); PDC5, Pyruvate decarboxylase isozyme 2 (P16467; experimental; PMID:11141278, PMID:6383467); PDC6, Pyruvate decarboxylase isozyme 3 (P26263; experimental; PMID:11141278, PMID:6383467)

Literature: PMID:6383467
